endonuclease VIII-like 2
KEGG ortholog K10568
Symbol: NEIL2
EC: 3.2.2.-, 4.2.99.18

Pathways:
- Base excision repair (map03410)

Functional classification:
- KEGG Orthology (KO) > Brite Hierarchies > Protein families: genetic information processing > DNA repair and recombination proteins
- Enzymes > 4. Lyases > 4.2  Carbon-oxygen lyases > 4.2.99  Other carbon-oxygen lyases > 4.2.99.18  DNA-(apurinic or apyrimidinic site) lyase
- DNA repair and recombination proteins > Eukaryotic type > SSBR (single strand breaks repair) > BER (base exicision repair) > DNA glycosylases

Genes in model organisms:
- Homo sapiens (human): NEIL2
- Mus musculus (house mouse): Neil2
- Rattus norvegicus (rat): Neil2

Cross-references:
- GO: 0019104 0140078

References:
- Dou H et al. Repair of oxidized bases in DNA bubble structures by human DNA glycosylases NEIL1 and NEIL2. J Biol Chem 278:49679-84 (2003) doi:10.1074/jbc.M308658200
- Bhakat KK et al. Acetylation of the human DNA glycosylase NEIL2 and inhibition of its activity. Nucleic Acids Res 32:3033-9 (2004) doi:10.1093/nar/gkh632
